# TP53-MDM4 transcription regulation complex
Organism: Homo sapiens
Complex Portal accession: CPX-663
Also called: TP53-MDMX complex
Assembly: Heterodimer

Transcriptional repressor complex, formation of which inhibits the ability of TP53/p53 to induce cell cycle arrest. The mechanism of action is primarily through the binding of MDM4 binds to the p53 transactivation domain.

Properties: MDM4 binds through its N-terminus to the p53 N-terminal transcription activation domain, with key contacts at hydrophobic residues Phe-19, Trp-23, and Leu-26. A secondary interaction is between the MDM4 acidic domain and the p53 DNA binding domain, which is inhibitory to p53 function. MDM4 Ser-289 phosphorylation is critical for this secondary interaction

Gene Ontology: negative regulation of transcription, DNA-templated (GO:0045892); transcription repressor complex (GO:0017053)

Components:
MDM4 (Protein Mdm4, UniProt O15151)
TP53 (Cellular tumor antigen p53, UniProt P04637)

PDB structures: 2mwy, 3dab
Evidence: physical interaction evidence used in manual assertion (ECO:0000353); intact:EBI-8000888
References: PMID 23002429, PMID 19521340, PMID 30689920